Compound: Aucubinine A
KEGG compound C22673

## Properties
  Formula: C9H9NO2
  Exact mass: 163.0633
  Mol weight: 163.17

## Classification
  Dietary phytochemicals [br08012.html] > Other phytochemicals

## Cross-references
  PubChem: 497620029
